Ortholog: short-chain dehydrogenase/reductase family 9C member 7
KEGG ortholog K24425
Symbol: SDR9C7
EC: 1.1.1.-

Pathways
* Cornified envelope formation (map04382)

Diseases
* Autosomal recessive congenital ichthyosis (H00734)

Genes in model organisms
* Homo sapiens (human): SDR9C7
* Mus musculus (house mouse): Sdr9c7
* Rattus norvegicus (rat): Sdr9c7

References
* Chen W et al. SDR-O: an orphan short-chain dehydrogenase/reductase localized at mouse chromosome 10/human chromosome 12. Gene 294:141-6 (2002) doi:10.1016/s0378-1119(02)00757-6
